EC 1.1.1.360: glucose/galactose 1-dehydrogenase

Reaction catalysed:
- D-glucose + NADP(+) = D-glucono-1,5-lactone + NADPH + H(+)
- D-galactose + NADP(+) = D-galactono-1,5-lactone + NADPH + H(+)
Other names: dual-specific glucose/galactose dehydrogenase; glucose/galactose dehydrogenase; glucose (galactose) dehydrogenase
Comments:
- The enzyme from the archaeon Picrophilus torridus is involved in glucose and galactose catabolism via the nonphosphorylative variant of the Entner-Doudoroff pathway.
- It shows 20-fold higher activity with NADP(+) compared to NAD(+).
- The oxidation of D-glucose and D-galactose is catalyzed at a comparable rate (cf. EC 1.1.1.119 and EC 1.1.1.120).
Class: Oxidoreductases (EC 1.-.-.-) > Acting on the CH-OH group of donors (EC 1.1.-.-) > With NAD(+) or NADP(+) as acceptor (EC 1.1.1.-)
Rhea reactions: D-glucose + NADP(+) = D-glucono-1,5-lactone + NADPH + H(+) (RHEA:14405); D-galactose + NADP(+) = D-galactono-1,5-lactone + NADPH + H(+) (RHEA:18625)
Cofactors recorded on its proteins: Zn(2+) (1)

Swiss-Prot proteins (1 in 1 organisms):
- Picrophilus torridus (strain ATCC 700027 / DSM 9790 / JCM 10055 / NBRC 100828 / KAW 2/3): gdh2 (Q6L047)
